Interplay between virus-induced cellular aggregates and inclusions
Virus-Induced Cytoplasmic Aggregates and Inclusions are Critical Cellular Regulatory and Antiviral Factors. Oluwatayo Israel Olasunkanmi, et al. Viruses. 2020 Apr;12(4):399. PMC7232513, F2

Interplay between virus-induced cellular aggregates and inclusions. The replication of viruses triggers ER stress. This causes the release of BiP/GRP79 into the cytoplasm and the subsequent activation of the unfolded protein response (UPR). This could ultimately lead to the clearance of toxic proteins by autophagy. Alternatively, virus infection directly activates innate immune responses capable of causing translational shutdown and stress granules (SGs) formation. Cellular and or viral proteins could appear as misfolded or toxic proteins and are recruited to the chaperon pathway for productive refolding and/or to the proteasomal pathway. However, when these pathways are blocked, the misfolded proteins are sequestrated in the aggresomes and are cleared by autophagy–aggrephagy. BiP/GRP78, binding immunoglobulin protein/glucose-regulated protein 78, ATF4, activating transcription factor 4, eIF2α, eukaryotic initiation factor 2 alpha, ATG, autophagy-related protein, RNP, ribronucleoprotein, AGO2aArgonaute, G3BP-1, Ras GTPase-activating protein-binding protein-1, PERK, protein kinase-like endoplasmic reticulum kinase. Figure was drawn on smart.servier.com.

Automatic matches of the figure's words to Homo sapiens gene names (unchecked): EIF2A, ATF4, ELF4, AGO2
